Organism: Proteus mirabilis (strain HI4320)

Member: Phosphate acyltransferase, gene plsX (PMI0858), UniProt B4ETC6, EC 2.3.1.274
  a fatty acyl-[ACP] + phosphate = an acyl phosphate + holo-[ACP] [RHEA:42292]
  Location: Cytoplasm
  Evidence for the pathway: by sequence model
Member: Glycerol-3-phosphate acyltransferase, gene plsY (PMI2364), UniProt B4EW52, EC 2.3.1.275
  an acyl phosphate + sn-glycerol 3-phosphate = a 1-acyl-sn-glycero-3-phosphate + phosphate [RHEA:34075]
  Location: Cell inner membrane; Multi-pass membrane protein
  Evidence for the pathway: by sequence model

Pathway: phospholipid metabolism (lipid metabolism) in Proteus mirabilis (strain HI4320).
